# CcpA regulon

Organism: Lactobacillus rhamnosus GG
Source: RegPrecise 3
Regulator type: Transcription factor
Size: 68 genes in 29 operons
Method: comparative genomics reconstruction; positions are relative to the first gene's start codon

Regulated operons:
- ccpA. Site: AGTAAAACGCTTGCAT at -95 (score 4). Genes: ccpA (LGG_00793): Carbon catabolism global transcriptional regulator CcpA, LacI family.
- glgB-glgC-glgD-glgA-glgP-amy1. Site: CCGAAAGCGGTTACAA at -197 (score 4). Genes: glgB (LGG_02027): 1,4-alpha-glucan (glycogen) branching enzyme, GH-13-type (EC 2.4.1.18); glgC (LGG_02026): Glucose-1-phosphate adenylyltransferase (EC 2.7.7.27); glgD (LGG_02025): Glucose-1-phosphate adenylyltransferase (EC 2.7.7.27); glgA (LGG_02024): Glycogen synthase, ADP-glucose transglucosylase (EC 2.4.1.21); glgP (LGG_02023): Glycogen phosphorylase (EC 2.4.1.1); amy1 (LGG_02022): Neopullulanase (EC 3.2.1.135).
- fucI-fucK-fucT-fucU. Site: ATGAAAGCGCTTATTA at -87 (score 4.7). Genes: fucI (LGG_02685): L-fucose isomerase (EC 5.3.1.25); fucK (LGG_02684): L-fuculokinase (EC 2.7.1.51); fucT (LGG_02683): Predicted fucose transporter; fucU (LGG_02682): L-fucose mutarotase (EC 5.1.3.n2).
- fucR. Site: TTGCAAGCGCTTACGA at -58 (score 4.5). Genes: fucR (LGG_02680): L-fucose utilization transcriptional regulator FucR, DeoR family.
- spxB. Sites: ATTAAAGCGCTTTCCT at -136 (score 4.6); GTGAAAGGGTTTGCAT at -89 (score 4.1). Genes: spxB (LGG_01836): Pyruvate oxidase (EC 1.2.3.3).
- glpK-glpD-glpF. Site: TAGAAAACGTTTTCAT at -51 (score 5.1). Genes: glpK (LGG_00644): Glycerol kinase (EC 2.7.1.30); glpD (LGG_00643): Alpha-glycerophosphate oxidase (EC 1.1.3.21); glpF (LGG_00642): Glycerol uptake facilitator protein.
- rbsR. Site: TTGACAGCGCTTCCAT at -89 (score 4.5). Genes: rbsR (LGG_00372): Ribose operon transcriptional regulator, LacI family.
- pts20B-pts20A. Site: CTGAAAGCGCTTGTAA at -91 (score 4.2). Genes: pts20B (LGG_02823): PTS system, cellobiose-specific IIB component (EC 2.7.1.69); pts20A (LGG_02824): PTS system, cellobiose-specific IIA component (EC 2.7.1.69).
- pnuC. Site: ATGAAAAGGGTTTCCA at -158 (score 4.1). Genes: pnuC (LGG_01221): NrdR-regulated deoxyribonucleotide transporter; Nicotinamide mononucleotide transporter.
- mtlA-mtlR-mtlF-mtlD. Site: TTGTCAGCGATTACAT at -65 (score 4.5). Genes: mtlA (LGG_02912): Mannitol-specific PTS system, IIBC component (EC 2.7.1.69); mtlR (LGG_02911): Mannitol operon antiterminator, BglG family; mtlF (LGG_02910): Mannitol-specific PTS system, mannitol-specific IIA component (EC 2.7.1.69); mtlD (LGG_02909): Mannitol-1-phosphate 5-dehydrogenase (EC 1.1.1.17).
- rhaY-rhaB-rhaU-rhaA-rhaD. Site: ATGTAAGCGGTTAAAT at -64 (score 4.8). Genes: rhaY (LGG_02691): Predicted L-rhamnose permease RhaY; rhaB (LGG_02690): Rhamnulokinase (EC 2.7.1.5); rhaU (LGG_02689): L-rhamnose 1-epimerase (EC 5.1.3.-); rhaA (LGG_02688): L-rhamnose isomerase (EC 5.3.1.14); rhaD (LGG_02687): Rhamnulose-1-phosphate aldolase (EC 4.1.2.19).
- LBA0143. Site: ATGAATGCGGTTACAA at -77 (score 4.8). Genes: LBA0143 (LGG_02762): Maltodextrin glucosidase (EC 3.2.1.20); Alpha-glucosidase, family 31 of glycosyl hydrolase.
- lplA1. Site: TCGAAATCGCTTTCTT at -150 (score 4.1). Genes: lplA1 (LGG_01479): Lipoate-protein ligase A.
- pdhA-pdhB-pdhC-pdhD. Site: AATAAAACGCTTGCAA at -111 (score 4.2). Genes: pdhA (LGG_01320): Dihydrolipoamide dehydrogenase complex (EC 1.8.1.4), E1 component alpha-subunit; pdhB (LGG_01321): Dihydrolipoamide dehydrogenase complex (EC 1.8.1.4), E1 component beta-subunit; pdhC (LGG_01322): Dihydrolipoamide dehydrogenase complex (EC 1.8.1.4), E2 component; pdhD (LGG_01323): Dihydrolipoamide dehydrogenase complex (EC 1.8.1.4), E3 component.
- treR-treA-treP. Site: GTGAAAACGGTTACTG at -27 (score 4.3). Genes: treR (LGG_00601): Trehalose utilization transcriptional regulator TreR, GntR family; treA (LGG_00602): Trehalose-6-phosphate hydrolase (EC 3.2.1.93); treP (LGG_00603): Trehalose-specific PTS system, EIIABC component (EC 2.7.1.69).
- pck. Site: GTGAAAGCCTTTTCAA at -85 (score 4.4). Genes: pck (LGG_01876): Phosphoenolpyruvate carboxykinase (EC 4.1.1.49).
- cad. Site: GAGAAAGCGCTTATAA at -115 (score 4.5). Genes: cad (LGG_02307): Predicted pheromone precursor lipoprotein, related to Cad.
- lhv_0924. Site: TTAAATGCGCTTTCAT at -170 (score 4.7). Genes: lhv_0924 (LGG_02679): Predicted transcriptional regulator, GntR family.
- lulA-lulC-lulB. Site: TTGAAACCGTTTTCGG at -79 (score 4.4). Genes: lulA (LGG_02071): Lactate utilization protein A; lulC (LGG_02070): Lactate utilization protein C; lulB (LGG_02069): Lactate utilization protein B.
- fbp. Site: TTGAAACCGTATACAA at -82 (score 4.8). Genes: fbp (LGG_02032): Fructose-1,6-bisphosphatase, Bacillus type (EC 3.1.3.11).
- ldh. Site: TTGCAAGCGTTTACGT at -193 (score 4.4). Genes: ldh (LGG_02523): L-lactate dehydrogenase (EC 1.1.1.27).
- gntP. Site: TTGTAAGCGGTTTCTG at -194 (score 4.7). Genes: gntP (LGG_00277): H+/gluconate symporter related permease.
- yxjF-adc-ydgI. Site: TTGAAAGCGCTATCGT at -106 (score 4.7). Genes: yxjF (LGG_00704): Predicted short-chain alcohol dehydrogenase; adc (LGG_00705): Probable acetoacetate decarboxylase; ydgI (LGG_00706): Putative NAD(P)H nitroreductase.
- lacX. Site: ATGAATGCGTTTTCTT at -36 (score 4.7). Genes: lacX (LGG_02577): Aldose 1-epimerase.
- galK-galE-galT-galR-galM. Site: ATAAAAACGGTTACAA at -64 (score 4.7). Genes: galK (LGG_00653): Galactokinase (EC 2.7.1.6); galE (LGG_00654): UDP-glucose 4-epimerase (EC 5.1.3.2); galT (LGG_00655): Galactose-1-phosphate uridylyltransferase (EC 2.7.7.10); galR (LGG_00656): Galactose utilization transcriptional regulator GalR, LacI family; galM (LGG_00657): Aldose 1-epimerase (EC 5.1.3.3).
- pgm. Site: TTGAGCGCGTTTTCAA at -100 (score 3.9). Genes: pgm (LGG_00921): phosphoglucomutase/phosphomannomutase alpha/beta/alpha domain I, II & III.
- ulaG-ulaC-ulaA-ulaB. Site: TTGTAAGCGCAATCAA at -68 (score 4.7). Genes: ulaG (LGG_02733): Probable L-ascorbate-6-phosphate lactonase UlaG (EC 3.1.1.-) (L-ascorbate utilization protein G); ulaC (LGG_02732): Ascorbate-specific PTS system, EIIA component (EC 2.7.1.-); ulaA (LGG_02731): Ascorbate-specific PTS system, EIIC component; ulaB (LGG_02730): Ascorbate-specific PTS system, EIIB component (EC 2.7.1.69).
- ldh. Site: ATGAAATCGGATACAT at -94 (score 4.5). Genes: ldh (LGG_00606): L-lactate dehydrogenase 1 (L-LDH 1).
- sorD-srlM-srlR-srlA-srlE-srlB. Site: AAGAAAACGCTACCAT at -47 (score 4.4). Genes: sorD (LGG_02722): Sorbitol-6-phosphate 2-dehydrogenase (EC 1.1.1.140); srlM (LGG_02721): Sorbitol operon transcription regulator; srlR (LGG_02720): Glucitol operon activator protein; srlA (LGG_02719): Glucitol/sorbitol-specific PTS system, IIC component (EC 2.7.1.69); srlE (LGG_02718): Glucitol/sorbitol-specific PTS system, IIBC components (EC 2.7.1.69); srlB (LGG_02717): Glucitol/sorbitol-specific PTS system, IIA component (EC 2.7.1.69).

Biological process: Carbon catabolism
Effector: HPr, phosphocarrier protein; Fructose-1,6-bisphosphate
Regulator family: LacI
Regulator locus tag: LGG_00793
Regulog: CcpA - Lactobacillaceae
